6 malonyl-CoA + 2 acetyl-CoA + 2 S-adenosyl-L-methionine + 3 H(+) = 4-O-demethylbarbatate + 2 S-adenosyl-L-homocysteine + 6 CO2 + 8 CoA + H2O
Rhea reaction RHEA:72895

Left side:
- 6 x malonyl-CoA [malonyl-CoA(5−)]: CHEBI:57384; formula C24H33N7O19P3S, charge -5; SMILES CC(C)(COP(=O)([O-])OP(=O)([O-])OC[C@H]1O[C@@H](n2cnc3c(N)ncnc32)[C@H](O)[C@@H]1OP(=O)([O-])[O-])[C@@H](O)C(=O)NCCC(=O)NCCSC(=O)CC(=O)[O-]
- 2 x acetyl-CoA [acetyl-CoA(4−)]: CHEBI:57288; formula C23H34N7O17P3S, charge -4; SMILES CC(=O)SCCNC(=O)CCNC(=O)[C@H](O)C(C)(C)COP(=O)([O-])OP(=O)([O-])OC[C@H]1O[C@@H](n2cnc3c(N)ncnc32)[C@H](O)[C@@H]1OP(=O)([O-])[O-]
- 2 x S-adenosyl-L-methionine [S-adenosyl-L-methionine zwitterion]: CHEBI:59789; formula C15H23N6O5S, charge 1; SMILES C[S+](CC[C@H]([NH3+])C(=O)[O-])C[C@H]1O[C@@H](n2cnc3c(N)ncnc32)[C@H](O)[C@@H]1O
- 3 x H(+) [hydron]: CHEBI:15378; formula H, charge 1; SMILES [H+]
Right side:
- 4-O-demethylbarbatate: CHEBI:192547; formula C18H17O7, charge -1; SMILES Cc1cc(O)c(C)c(O)c1C(=O)Oc1cc(C)c(C(=O)[O-])c(O)c1C
- H2O [water]: CHEBI:15377; formula H2O, charge 0; SMILES O
- 2 x S-adenosyl-L-homocysteine [S-adenosyl-L-homocysteine zwitterion]: CHEBI:57856; formula C14H20N6O5S, charge 0; SMILES Nc1ncnc2c1ncn2[C@@H]1O[C@H](CSCC[C@H]([NH3+])C(=O)[O-])[C@@H](O)[C@H]1O
- 6 x CO2 [carbon dioxide]: CHEBI:16526; formula CO2, charge 0; SMILES O=C=O
- 8 x CoA [coenzyme A(4−)]: CHEBI:57287; formula C21H32N7O16P3S, charge -4; SMILES CC(C)(COP(=O)([O-])OP(=O)([O-])OC[C@H]1O[C@@H](n2cnc3c(N)ncnc32)[C@H](O)[C@@H]1OP(=O)([O-])[O-])[C@@H](O)C(=O)NCCC(=O)NCCS
Reaction SMILES (left to right): CC(C)(COP(=O)([O-])OP(=O)([O-])OC[C@H]1O[C@@H](N2C=NC3=C2N=CN=C3N)[C@H](O)[C@@H]1OP(=O)([O-])[O-])[C@@H](O)C(=O)NCCC(=O)NCCSC(=O)CC(=O)[O-].CC(C)(COP(=O)([O-])OP(=O)([O-])OC[C@H]1O[C@@H](N2C=NC3=C2N=CN=C3N)[C@H](O)[C@@H]1OP(=O)([O-])[O-])[C@@H](O)C(=O)NCCC(=O)NCCSC(=O)CC(=O)[O-].CC(C)(COP(=O)([O-])OP(=O)([O-])OC[C@H]1O[C@@H](N2C=NC3=C2N=CN=C3N)[C@H](O)[C@@H]1OP(=O)([O-])[O-])[C@@H](O)C(=O)NCCC(=O)NCCSC(=O)CC(=O)[O-].CC(C)(COP(=O)([O-])OP(=O)([O-])OC[C@H]1O[C@@H](N2C=NC3=C2N=CN=C3N)[C@H](O)[C@@H]1OP(=O)([O-])[O-])[C@@H](O)C(=O)NCCC(=O)NCCSC(=O)CC(=O)[O-].CC(C)(COP(=O)([O-])OP(=O)([O-])OC[C@H]1O[C@@H](N2C=NC3=C2N=CN=C3N)[C@H](O)[C@@H]1OP(=O)([O-])[O-])[C@@H](O)C(=O)NCCC(=O)NCCSC(=O)CC(=O)[O-].CC(C)(COP(=O)([O-])OP(=O)([O-])OC[C@H]1O[C@@H](N2C=NC3=C2N=CN=C3N)[C@H](O)[C@@H]1OP(=O)([O-])[O-])[C@@H](O)C(=O)NCCC(=O)NCCSC(=O)CC(=O)[O-].CC(=O)SCCNC(=O)CCNC(=O)[C@H](O)C(C)(C)COP(=O)([O-])OP(=O)([O-])OC[C@H]1O[C@@H](N2C=NC3=C2N=CN=C3N)[C@H](O)[C@@H]1OP(=O)([O-])[O-].CC(=O)SCCNC(=O)CCNC(=O)[C@H](O)C(C)(C)COP(=O)([O-])OP(=O)([O-])OC[C@H]1O[C@@H](N2C=NC3=C2N=CN=C3N)[C@H](O)[C@@H]1OP(=O)([O-])[O-].C[S+](CC[C@H]([NH3+])C(=O)[O-])C[C@H]1O[C@@H](N2C=NC3=C2N=CN=C3N)[C@H](O)[C@@H]1O.C[S+](CC[C@H]([NH3+])C(=O)[O-])C[C@H]1O[C@@H](N2C=NC3=C2N=CN=C3N)[C@H](O)[C@@H]1O.[H+].[H+].[H+]>>CC1=CC(OC(=O)C2=C(O)C(C)=C(O)C=C2C)=C(C)C(O)=C1C(=O)[O-].NC1=NC=NC2=C1N=CN2[C@@H]1O[C@H](CSCC[C@H]([NH3+])C(=O)[O-])[C@@H](O)[C@H]1O.NC1=NC=NC2=C1N=CN2[C@@H]1O[C@H](CSCC[C@H]([NH3+])C(=O)[O-])[C@@H](O)[C@H]1O.O=C=O.O=C=O.O=C=O.O=C=O.O=C=O.O=C=O.CC(C)(COP(=O)([O-])OP(=O)([O-])OC[C@H]1O[C@@H](N2C=NC3=C2N=CN=C3N)[C@H](O)[C@@H]1OP(=O)([O-])[O-])[C@@H](O)C(=O)NCCC(=O)NCCS.CC(C)(COP(=O)([O-])OP(=O)([O-])OC[C@H]1O[C@@H](N2C=NC3=C2N=CN=C3N)[C@H](O)[C@@H]1OP(=O)([O-])[O-])[C@@H](O)C(=O)NCCC(=O)NCCS.CC(C)(COP(=O)([O-])OP(=O)([O-])OC[C@H]1O[C@@H](N2C=NC3=C2N=CN=C3N)[C@H](O)[C@@H]1OP(=O)([O-])[O-])[C@@H](O)C(=O)NCCC(=O)NCCS.CC(C)(COP(=O)([O-])OP(=O)([O-])OC[C@H]1O[C@@H](N2C=NC3=C2N=CN=C3N)[C@H](O)[C@@H]1OP(=O)([O-])[O-])[C@@H](O)C(=O)NCCC(=O)NCCS.CC(C)(COP(=O)([O-])OP(=O)([O-])OC[C@H]1O[C@@H](N2C=NC3=C2N=CN=C3N)[C@H](O)[C@@H]1OP(=O)([O-])[O-])[C@@H](O)C(=O)NCCC(=O)NCCS.CC(C)(COP(=O)([O-])OP(=O)([O-])OC[C@H]1O[C@@H](N2C=NC3=C2N=CN=C3N)[C@H](O)[C@@H]1OP(=O)([O-])[O-])[C@@H](O)C(=O)NCCC(=O)NCCS.CC(C)(COP(=O)([O-])OP(=O)([O-])OC[C@H]1O[C@@H](N2C=NC3=C2N=CN=C3N)[C@H](O)[C@@H]1OP(=O)([O-])[O-])[C@@H](O)C(=O)NCCC(=O)NCCS.CC(C)(COP(=O)([O-])OP(=O)([O-])OC[C@H]1O[C@@H](N2C=NC3=C2N=CN=C3N)[C@H](O)[C@@H]1OP(=O)([O-])[O-])[C@@H](O)C(=O)NCCC(=O)NCCS.[H]O[H]
Status: approved, chemically balanced.
Cross-references: MetaCyc RXN-22755

Enzymes curated in Swiss-Prot (1 proteins, 1 organisms):
- Stereocaulon alpinum (Alpine snow lichen) (Stereocaulon paschale var. alpinum): atr1, Non-reducing polyketide synthase atr1 (A0A8F4SKJ7; physiological direction left-to-right; experimental; PMID:34154413)

Literature: PMID:34154413
